Olfr509 (MGI:MGI:3030343)
Organism: Mus musculus
Type: Gene Ontology causal activity model

Annotated activities:
- Or10ab5 acts causally upstream of or within G protein-coupled receptor signaling pathway [sequence alignment: PMID 14611657]
- Or10ab5 acts causally upstream of or within sensory perception of smell [sequence alignment: PMID 14611657]
- Or10ab5 has olfactory receptor activity [sequence alignment: PMID 14611657]
Other statements:
- Or10ab5 (located in membrane) [sequence alignment: PMID 14611657]